Compound: Coixinden A
KEGG compound C17916

Properties:
Formula: C11H10O3
Exact mass: 190.0630
Mol weight: 190.19

Cross-references:
PubChem: 96024139
NIKKAJI: J547.939H
